Text mining of the figure suggests these Homo sapiens genes: PIK3CD, PIK3CA, AKT1, PIK3CB, AKT3, PIK3R6, PIK3R4, PIK3R5, PIK3R3, PIK3CG, AKT2

Caption: Schematic model of raft-mediated Akt signaling in the regulation of cell survival and death in MCL cells during edelfosine treatment. This scheme highlights the importance of lipid raft membrane domains for PI3K/Akt pathway activation in the regulation of MCL cell survival or death, based on the data reported here. For further details, see the text.
Paper: Lipid raft-mediated Akt signaling as a therapeutic target in mantle cell lymphoma. M Reis-Sobreiro, et al. Blood Cancer J. 2013 May;3(5):e118. PMC3674457, F7
Pathway figure: Schematic model of raft-mediated Akt signaling in the regulation of cell survival and death in MCL cells during edelfosine treatment
